New paradigm in the mechanism of glucose-stimulated insulin secretion (GSIS): Essential requirement of redox signaling
The Pancreatic β-Cell: The Perfect Redox System. Petr Ježek, et al. Antioxidants (Basel). 2021 Feb;10(2):197. PMC7912581, F1

A new paradigm in the mechanism of glucose-stimulated insulin secretion (GSIS): Essential requirement of redox signaling. Upon glucose intake, pentose phosphate pathway (PPP) and redox shuttles supply cytosolic NADPH to increase NOX4 activity and thus elevate H2O2, which substantiates redox signaling. The two possible hypotheses assume two distinct targets of H2O2: either that (A) KATP is closed exclusively when both ATP plus H2O2 are elevated (as supported by the patch-clamp data in Ref. []); or (B) that KATP is closed by ATP, whereas the TRPM2 channel (or other nonspecific calcium channels (NSCCs)) is activated by H2O2. In both cases, the depolarization shift by NSCCs is essentially required for achieving the −50 mV depolarization threshold for CaV activation despite 100% of the KATP ensemble being closed. Mechanism (A) plus additional H2O2 stimulation of TRPM2 is also plausible.

Candidate Homo sapiens genes, from OCR of the figure and alias matching: SLC2A1, NOX4, TBX5, FBXW11, H6PD, DECR1, ATP8A2
